AM 251
organism not stated, Comparative Toxicogenomics Database, MeSH C103505

AM 251 results in decreased activity of protein:
- CNR1 (PMID 20626112)

Interactions in context:
- AM 251 binds to and results in decreased activity of CNR1 protein (PMID 16100529, 16500647, 16775503)

Effects on cell and tissue processes:
- 2-(2-(5-bromo-1H-indol-3-yl)ethyl)-3-(1-methylethoxyphenyl)-4-(3H)-quinazolinone inhibits the reaction [AM 251 results in decreased social behavior] (PMID 29169961)
- AM 251 promotes the reaction [OMDM-2 cpd results in decreased social behavior] (PMID 29169961)
- AM 251 results in decreased social behavior (PMID 29169961)
